Biotin biosynthesis in Pelotomaculum thermopropionicum (strain DSM 13744 / JCM 10971 / SI)

Class: Cofactor biosynthesis

Sub-pathway: biotin from 7,8-diaminononanoate
Step 2 of 2: Biotin synthase, gene bioB (PTH_0521), UniProt A5D4Y6, EC 2.8.1.6
  (4R,5S)-dethiobiotin + (sulfur carrier)-SH + 2 reduced [2Fe-2S]-[ferredoxin] + 2 S-adenosyl-L-methionine = (sulfur carrier)-H + biotin + 2 5'-deoxyadenosine + 2 L-methionine + 2 oxidized [2Fe-2S]-[ferredoxin] [RHEA:22060]
  Cofactors: [4Fe-4S] cluster, [2Fe-2S] cluster
  Evidence for the pathway: by sequence model
